NHERF2 (Homo sapiens): relations recorded in Comparative Toxicogenomics Database
Gene-to-gene relations here were derived automatically, often by joining two papers through a shared chemical. They need not mean that one gene acts on the other.

NHERF2 has its expression controlled by ESR2 [PMID 20404318].
NHERF2 is affected by 17beta-estradiol [PMID 20404318]; 2,3,7,8-tetrachlorodibenzodioxine [PMID 20106945, 21570461, 22298810, 34747641]; 2-naphthylamine [PMID 18247414]; Aflatoxin B2 alpha [PMID 30157460]; FR900359 [PMID 37730182]; Mercury [PMID 16823088]; N(alpha)-methyl-L-tryptophan [PMID 31054353]; Nicotine [PMID 18247414]; S-(1,2-dichlorovinyl)-L-cysteine [PMID 35811015]; all-trans-retinoic acid [PMID 33167477]; ampicillin [PMID 21632981]; benzo[a]pyrene [PMID 18247414, 20106945, 22228805]; bisphenol A [PMID 36232920]; cadmium atom [PMID 35301059]; caffeine [PMID 35688186]; cisplatin [PMID 27392435]; coumarin [PMID 35688186]; doxorubicin [PMID 29803840]; irinotecan [PMID 15956246]; ivermectin [PMID 32959892]; lead(0) [PMID 28903495]; lipopolysaccharide [PMID 35811015]; methotrexate [PMID 24449571]; paracetamol [PMID 22230336]; silicon dioxide [PMID 25895662].
NHERF2 is affected by valproic acid [PMID 29154799].